Reactions of EC class 2.7.11 outside named pathways (BKMS-react) (part 1 of 4)

- non-specific serine/threonine protein kinase (EC 2.7.11.1): ATP + protein tyrosine = ADP + protein tyrosine phosphate
   note: natural substrates
   ids: KEGG R02584; MetaCyc 2.7.10.1-RXN; SABIO-RK 2490; BRENDA BR44293,BR48589,BS398745
- non-specific serine/threonine protein kinase (EC 2.7.11.1); cAMP-dependent protein kinase (EC 2.7.11.11); cGMP-dependent protein kinase (EC 2.7.11.12); protein kinase C (EC 2.7.11.13); Ca2+/calmodulin-dependent protein kinase (EC 2.7.11.17); polo kinase (EC 2.7.11.21); cyclin-dependent kinase (EC 2.7.11.22); mitogen-activated protein kinase (EC 2.7.11.24); mitogen-activated protein kinase kinase kinase (EC 2.7.11.25); [hydroxymethylglutaryl-CoA reductase (NADPH)] kinase (EC 2.7.11.31); NEK6-subfamily protein kinase (EC 2.7.11.34);  (EC 2.7.11.d): ATP + a [protein]-(L-serine/L-threonine) = ADP + a [protein]-(L-serine/L-threonine) phosphate
   note: natural substrates, protein
   ids: MetaCyc PROTEIN-KINASE-RXN; BRENDA BR44300
- phosphorylase kinase (EC 2.7.11.19): 2 ATP + phosphorylase b = 2 ADP + phosphorylase a
   note: natural substrates, protein
   ids: KEGG R00076; MetaCyc 2.7.11.19-RXN; BRENDA BR44313
- [3-methyl-2-oxobutanoate dehydrogenase (acetyl-transferring)] kinase (EC 2.7.11.4): ATP + [3-methyl-2-oxobutanoate dehydrogenase (acetyl-transferring)] = ADP + [3-methyl-2-oxobutanoate dehydrogenase (acetyl-transferring)] phosphate
   note: natural substrates, protein
   ids: MetaCyc 2.7.11.4-RXN; BRENDA BR47728
- [tyrosine 3-monooxygenase] kinase (EC 2.7.11.6): ATP + [tyrosine-3-monooxygenase] = ADP + phospho-[tyrosine-3-monooxygenase]
   note: natural substrates, protein
   ids: MetaCyc 2.7.11.6-RXN; BRENDA BR47737
- rhodopsin kinase (EC 2.7.11.14); receptor protein serine/threonine kinase (EC 2.7.11.30): ATP + rhodopsin = ADP + phosphorhodopsin
   note: natural substrates
   ids: KEGG R02903; MetaCyc 2.7.11.14-RXN; SABIO-RK 2763; BRENDA BR47738
- low-density-lipoprotein receptor kinase (EC 2.7.11.29): ATP + [low-density-lipoprotein receptor]-L-serine = ADP + [low-density-lipoprotein receptor]-O-phospho-L-serine
   note: natural substrates, protein
   ids: MetaCyc 2.7.11.29-RXN; BRENDA BR47744
- non-specific serine/threonine protein kinase (EC 2.7.11.1); G-protein-coupled receptor kinase (EC 2.7.11.16); Ca2+/calmodulin-dependent protein kinase (EC 2.7.11.17); cyclin-dependent kinase (EC 2.7.11.22); tau-protein kinase (EC 2.7.11.26): ATP + tau-protein = ADP + O-phospho-tau-protein
   note: natural substrates, protein
   ids: KEGG R03744; MetaCyc TAU-PROTEIN-KINASE-RXN; BRENDA BR47747
- myosin-heavy-chain kinase (EC 2.7.11.7): ATP + Myosin heavy chain <=> ADP + Myosin heavy-chain phosphate
   note: natural substrates
   ids: KEGG R04023; MetaCyc 2.7.11.7-RXN; BRENDA BS357176
- cAMP-dependent protein kinase (EC 2.7.11.11); beta-adrenergic-receptor kinase (EC 2.7.11.15); G-protein-coupled receptor kinase (EC 2.7.11.16): ATP + beta-adrenergic receptor = ADP + phosphorylated beta-adrenergic receptor
   note: natural substrates, protein
   ids: MetaCyc 2.7.11.15-RXN; BRENDA BS378463
- beta-adrenergic-receptor kinase (EC 2.7.11.15); G-protein-coupled receptor kinase (EC 2.7.11.16): ATP + G protein-coupled receptor = ADP + phosphorylated G protein-coupled receptor
   note: natural substrates, protein
   ids: MetaCyc 2.7.11.16-RXN; BRENDA BS378512
- IkappaB kinase (EC 2.7.11.10): ATP + IkappaB protein = ADP + IkappaB phosphoprotein
   note: natural substrates, protein
   ids: MetaCyc 2.7.11.10-RXN; BRENDA BS400183
- non-specific serine/threonine protein kinase (EC 2.7.11.1); rhodopsin kinase (EC 2.7.11.14); beta-adrenergic-receptor kinase (EC 2.7.11.15); Ca2+/calmodulin-dependent protein kinase (EC 2.7.11.17); myosin-light-chain kinase (EC 2.7.11.18); [pyruvate dehydrogenase (acetyl-transferring)] kinase (EC 2.7.11.2); [acetyl-CoA carboxylase] kinase (EC 2.7.11.27); tropomyosin kinase (EC 2.7.11.28); low-density-lipoprotein receptor kinase (EC 2.7.11.29); [hydroxymethylglutaryl-CoA reductase (NADPH)] kinase (EC 2.7.11.31); [3-methyl-2-oxobutanoate dehydrogenase (acetyl-transferring)] kinase (EC 2.7.11.4); [Isocitrate dehydrogenase (NADP+)] kinase (EC 2.7.11.5): ATP + [isocitrate dehydrogenase (NADP+)] = ADP + [isocitrate dehydrogenase (NADP+)] phosphate
   note: natural substrates
   ids: KEGG R02980,R03150,R03272,R03274,R03449,R03516,R04401,R04403,R04555; SABIO-RK 2983,3304,4093; BRENDA BR47729,BR47740,BR47745,BR47819,BR48056,BS357107,BS357158,BS357205
- [RNA-polymerase]-subunit kinase (EC 2.7.11.23): ATP + [DNA-directed RNA polymerase] = ADP + phospho-[DNA-directed RNA polymerase]
   note: natural substrates, generic, polymer, nucleotide, protein
   ids: KEGG R04358; BRENDA BR47752
- dephospho-[reductase kinase] kinase (EC 2.7.11.3): ATP + dephospho-{[hydroxymethylglutaryl-CoA reductase (NADPH)] kinase} = ADP + {[hydroxymethylglutaryl-CoA reductase (NADPH)] kinase}
   note: natural substrates, generic, protein
   ids: KEGG R04589; BRENDA BR48057
- non-specific serine/threonine protein kinase (EC 2.7.11.1); IkappaB kinase (EC 2.7.11.10); cAMP-dependent protein kinase (EC 2.7.11.11); cGMP-dependent protein kinase (EC 2.7.11.12); protein kinase C (EC 2.7.11.13); rhodopsin kinase (EC 2.7.11.14); beta-adrenergic-receptor kinase (EC 2.7.11.15); G-protein-coupled receptor kinase (EC 2.7.11.16); Ca2+/calmodulin-dependent protein kinase (EC 2.7.11.17); myosin-light-chain kinase (EC 2.7.11.18); phosphorylase kinase (EC 2.7.11.19); elongation factor 2 kinase (EC 2.7.11.20); polo kinase (EC 2.7.11.21); cyclin-dependent kinase (EC 2.7.11.22); mitogen-activated protein kinase (EC 2.7.11.24); mitogen-activated protein kinase kinase kinase (EC 2.7.11.25); tau-protein kinase (EC 2.7.11.26); receptor protein serine/threonine kinase (EC 2.7.11.30); Fas-activated serine/threonine kinase (EC 2.7.11.8); Goodpasture-antigen-binding protein kinase (EC 2.7.11.9): ATP + a protein = ADP + a phosphoprotein
   note: general reaction; natural substrates
   ids: KEGG R00162; SABIO-RK 392; BRENDA BS323335,BS323385
- Ca2+/calmodulin-dependent protein kinase (EC 2.7.11.17); myosin-heavy-chain kinase (EC 2.7.11.7): ATP + caldesmon = ADP + caldesmon phosphate
   note: natural substrates
   ids: KEGG R02884; BRENDA BS357130
- non-specific serine/threonine protein kinase (EC 2.7.11.1); [acetyl-CoA carboxylase] kinase (EC 2.7.11.27); [hydroxymethylglutaryl-CoA reductase (NADPH)] kinase (EC 2.7.11.31): ATP + protamine = ADP + protamine phosphate
   note: natural substrates
   ids: KEGG R03632; BRENDA BS357165
- mitogen-activated protein kinase kinase kinase (EC 2.7.11.25): ATP + MKK4 = ADP + phosphorylated MKK4
   note: natural substrates
   ids: SABIO-RK 15228; BRENDA BS323434
- non-specific serine/threonine protein kinase (EC 2.7.11.1); Ca2+/calmodulin-dependent protein kinase (EC 2.7.11.17); polo kinase (EC 2.7.11.21): ATP + alpha-casein = ADP + phosphorylated alpha-casein
   note: natural substrates
   ids: SABIO-RK 14192; BRENDA BS378458
- non-specific serine/threonine protein kinase (EC 2.7.11.1); cAMP-dependent protein kinase (EC 2.7.11.11); cGMP-dependent protein kinase (EC 2.7.11.12): ATP + Kemptide = ADP + Kemptide phosphate
   note: natural substrates
   ids: SABIO-RK 15238; BRENDA BS379377
- [tyrosine 3-monooxygenase] kinase (EC 2.7.11.6): ATP + [Tyrosine-3-monoxygenase] <=> ADP + Phospho-[tyrosine-3-monoxygenase]
   note: natural substrates, protein
   ids: KEGG R04275
- [hydroxymethylglutaryl-CoA reductase (NADPH)] kinase (EC 2.7.11.31): ATP + [HMG-CoA reductase] L-serine = ADP + [HMG-CoA reductase]-O-phospho-L-serine + H+
   note: natural substrates, generic, protein
   ids: MetaCyc 2.7.1.109-RXN
- myosin-light-chain kinase (EC 2.7.11.18): ATP + [myosin light-chain] L-serine = [myosin light-chain]-O-phospho-L-serine + ADP + H+
   note: natural substrates
   ids: MetaCyc 2.7.11.18-RXN
- [pyruvate dehydrogenase (acetyl-transferring)] kinase (EC 2.7.11.2): ATP + [pyruvate dehydrogenase E1 alpha subunit]-L-serine = ADP + [pyruvate dehydrogenase E1 alpha subunit]-O-phospho-L-serine + H+
   note: natural substrates, protein
   ids: MetaCyc 2.7.11.2-RXN
- elongation factor 2 kinase (EC 2.7.11.20): ATP + elongation factor 2 = ADP + phosphorylated elongation-factor 2
   note: natural substrates, protein
   ids: MetaCyc 2.7.11.20-RXN
- mitogen-activated protein kinase (EC 2.7.11.24): ATP + protein containing an (L-serine/L-threonine)-L-proline motif = ADP + protein containing a phosphorylated (L-serine/L-threonine)-L-proline motif + H+
   note: natural substrates, generic, protein
   ids: MetaCyc 2.7.11.24-RXN
- mitogen-activated protein kinase kinase kinase (EC 2.7.11.25): ATP + [MAP kinase kinase]-(L-serine/L-threonine) = ADP + [MAP kinase kinase] (L-serine/L-threonine) phosphate + H+
   note: natural substrates, protein
   ids: MetaCyc 2.7.11.25-RXN
- [hydroxymethylglutaryl-CoA reductase (NADPH)] kinase (EC 2.7.11.31): ATP + [acety CoA-carboxylases] L-serine = ADP + [acetyl-CoA carboxylase]-O-phospho-L-serine + H+
   note: natural substrates, protein
   ids: MetaCyc 2.7.11.27-RXN
- receptor protein serine/threonine kinase (EC 2.7.11.30): ATP + [receptor protein] Ser/Thr = ADP + [receptor protein] (L-serine/L-threonine) phosphate + H+
   note: natural substrates, protein
   ids: MetaCyc 2.7.11.30-RXN
- Fas-activated serine/threonine kinase (EC 2.7.11.8): Fas-activated serine/threonine protein + ATP = Fas-activated serine/threonine phosphoprotein + ADP
   note: natural substrates, protein
   ids: MetaCyc 2.7.11.8-RXN
- Goodpasture-antigen-binding protein kinase (EC 2.7.11.9): Goodpasture antigen-binding protein + ATP = Goodpasture antigen-binding phosphoprotein + ADP
   note: natural substrates, protein
   ids: MetaCyc 2.7.11.9-RXN
- dephospho-[reductase kinase] kinase (EC 2.7.11.3): ATP + dephospho-[hydroxymethylglutaryl-CoA reductase (NADPH)] kinase = ADP + [hydroxymethylglutaryl-CoA reductase (NADPH)] kinase
   note: natural substrates, generic, protein
   ids: MetaCyc DEPHOSPHO-REDUCTASE-KINASE-KINASE-RXN
- [Isocitrate dehydrogenase (NADP+)] kinase (EC 2.7.11.5): isocitrate dehydrogenase + ATP = phosphorylated isocitrate dehydrogenase + ADP
   note: natural substrates, protein
   ids: MetaCyc PHOSICITDEHASE-RXN
- [RNA-polymerase]-subunit kinase (EC 2.7.11.23): ATP + [a DNA-directed RNA-polymerase] = ADP + phospho-[DNA-directed RNA-polymerase]
   note: natural substrates, generic, polymer, nucleotide, protein
   ids: MetaCyc RNA-POLYMERASE-SUBUNIT-KINASE-RXN
- [pyruvate, phosphate dikinase] kinase (EC 2.7.11.32): [pyruvate,phosphate dikinase]-L-threonine + ADP = [pyruvate,phosphate dikinase]-phospho-L-threonine + AMP + H+
   note: natural substrates, protein
   ids: MetaCyc RXN-13757
- [pyruvate, water dikinase] kinase (EC 2.7.11.33): pyruvate,water dikinase + ADP = [a pyruvate, water dikinase]-phosphate + AMP + H+
   note: natural substrates, protein
   ids: MetaCyc RXN-13758
-  (EC 2.7.11): [HPr]-L-serine + ATP = [HPr]-O-phospho-L-serine + ADP + H+
   note: natural substrates
   ids: MetaCyc RXN-22580
- tropomyosin kinase (EC 2.7.11.28): ATP + tropomyocin = ADP + O-phosphotropomyocin
   note: natural substrates
   ids: MetaCyc TROPOMYOSIN-KINASE-RXN
- myosin-heavy-chain kinase (EC 2.7.11.7): ATP + [myosin heavy-chain] = ADP + [myosin heavy-chain] phosphate
   note: natural substrates, generic
   ids: BRENDA BR47741
- elongation factor 2 kinase (EC 2.7.11.20); cyclin-dependent kinase (EC 2.7.11.22): ATP + [elongation factor 2] = ADP + [elongation factor 2] phosphate
   note: natural substrates, protein
   ids: BRENDA BR48585
- non-specific serine/threonine protein kinase (EC 2.7.11.1): ATP + rapamycin = ADP + phospho-rapamycin
   note: natural substrates
   ids: BRENDA BS436368
- Fas-activated serine/threonine kinase (EC 2.7.11.8): ATP + [Fas-activated serine/threonine protein] = ADP + [Fas-activated serine/threonine phosphoprotein]
   note: natural substrates
   ids: BRENDA BR48586
- Goodpasture-antigen-binding protein kinase (EC 2.7.11.9): ATP + [Goodpasture antigen-binding protein] = ADP + [Goodpasture antigen-binding phosphoprotein]
   note: natural substrates
   ids: BRENDA BR48587
- IkappaB kinase (EC 2.7.11.10): ATP + [IkappaB protein] = ADP + [IkappaB phosphoprotein]
   note: natural substrates
   ids: BRENDA BR48723
- G-protein-coupled receptor kinase (EC 2.7.11.16): ATP + [G-protein-coupled receptor] = ADP + [G-protein-coupled receptor] phosphate
   note: natural substrates
   ids: BRENDA BR48591
- tau-protein kinase (EC 2.7.11.26): ATP + mu-calpain = ADP + calpastatin
   note: natural substrates
   ids: BRENDA BS458556
- tau-protein kinase (EC 2.7.11.26): ATP + alpha-actin = ADP + p35
   note: natural substrates
   ids: BRENDA BS458512
- [pyruvate dehydrogenase (acetyl-transferring)] kinase (EC 2.7.11.2): ATP + [pyruvate dehydrogenase (lipoamide)] = ADP + [pyruvate dehydrogenase (lipoamide)] phosphate
   note: natural substrates
   ids: BRENDA BS358040
- non-specific serine/threonine protein kinase (EC 2.7.11.1); cAMP-dependent protein kinase (EC 2.7.11.11); Ca2+/calmodulin-dependent protein kinase (EC 2.7.11.17); polo kinase (EC 2.7.11.21); cyclin-dependent kinase (EC 2.7.11.22); tau-protein kinase (EC 2.7.11.26): ATP + casein = ADP + phosphorylated casein
   note: natural substrates, generic
   ids: BRENDA BS323354
- non-specific serine/threonine protein kinase (EC 2.7.11.1); Ca2+/calmodulin-dependent protein kinase (EC 2.7.11.17): ATP + vimentin = ADP + phosphorylated vimentin
   note: natural substrates
   ids: BRENDA BS379516
- [pyruvate dehydrogenase (acetyl-transferring)] kinase (EC 2.7.11.2): ATP + pyruvate dehydrogenase = ADP + phosphorylated pyruvate dehydrogenase
   note: natural substrates
   ids: BRENDA BS378576
- non-specific serine/threonine protein kinase (EC 2.7.11.1); cGMP-dependent protein kinase (EC 2.7.11.12): ATP + glycogen synthase kinase 3 = ADP + phosphorylated glycogen synthase kinase 3
   note: natural substrates
   ids: BRENDA BS378517
- beta-adrenergic-receptor kinase (EC 2.7.11.15); cyclin-dependent kinase (EC 2.7.11.22): ATP + ezrin = ADP + phosphorylated ezrin
   note: natural substrates
   ids: BRENDA BS386279
- [hydroxymethylglutaryl-CoA reductase (NADPH)] kinase (EC 2.7.11.31): ATP + hormone-sensitive lipase = ADP + phosphorylated hormone-sensitive lipase
   note: natural substrates
   ids: BRENDA BS380496
- non-specific serine/threonine protein kinase (EC 2.7.11.1); [acetyl-CoA carboxylase] kinase (EC 2.7.11.27); [hydroxymethylglutaryl-CoA reductase (NADPH)] kinase (EC 2.7.11.31): ATP + acetyl-CoA carboxylase = ADP + phosphorylated acetyl-CoA carboxylase
   note: natural substrates
   ids: BRENDA BS323366
- non-specific serine/threonine protein kinase (EC 2.7.11.1); polo kinase (EC 2.7.11.21): ATP + Cdc25C = ADP + phosphorylated Cdc25C
   note: natural substrates
   ids: BRENDA BS323370
- cyclin-dependent kinase (EC 2.7.11.22): ATP + Cdk1 = ADP + phosphorylated Cdk2
   note: natural substrates
   ids: BRENDA BS390179
- cyclin-dependent kinase (EC 2.7.11.22): ATP + cdk2 = ADP + phosphorylated cdk2
   note: natural substrates
   ids: BRENDA BS323375
- mitogen-activated protein kinase kinase kinase (EC 2.7.11.25): ATP + ERK1 = ADP + phosphorylated ERK1
   note: natural substrates
   ids: BRENDA BS323427
- mitogen-activated protein kinase kinase kinase (EC 2.7.11.25): ATP + JNK = ADP + phosphorylated JNK
   note: natural substrates
   ids: BRENDA BS323422
- mitogen-activated protein kinase kinase kinase (EC 2.7.11.25): ATP + JNK1 = ADP + phosphorylated JNK1
   note: natural substrates
   ids: BRENDA BS323421
- rhodopsin kinase (EC 2.7.11.14); beta-adrenergic-receptor kinase (EC 2.7.11.15); G-protein-coupled receptor kinase (EC 2.7.11.16): ATP + rhodopsin = ADP + phosphorylated rhodopsin
   note: natural substrates, generic
   ids: BRENDA BS323338
- cyclin-dependent kinase (EC 2.7.11.22): ATP + RNA polymerase II = ADP + phosphorylated RNA polymerase II
   note: natural substrates
   ids: BRENDA BS323372
- mitogen-activated protein kinase (EC 2.7.11.24); mitogen-activated protein kinase kinase kinase (EC 2.7.11.25): ATP + p38 = ADP + phosphorylated p38
   note: natural substrates
   ids: BRENDA BS391362
- cAMP-dependent protein kinase (EC 2.7.11.11): ATP + actin = ADP + phosphorylated actin
   note: natural substrates
   ids: BRENDA BS378451
- non-specific serine/threonine protein kinase (EC 2.7.11.1); tau-protein kinase (EC 2.7.11.26): ATP + axin = ADP + phosphorylated axin
   note: natural substrates
   ids: BRENDA BS378462
- polo kinase (EC 2.7.11.21): ATP + Chk2 = ADP + phosphorylated Chk2
   note: natural substrates
   ids: BRENDA BS378480
- polo kinase (EC 2.7.11.21): ATP + cyclin B = ADP + phosphorylated cyclin B
   note: natural substrates
   ids: BRENDA BS378490
- polo kinase (EC 2.7.11.21): ATP + cyclin B1 = ADP + phosphorylated cyclin B
   note: natural substrates
   ids: BRENDA BS378489
- cGMP-dependent protein kinase (EC 2.7.11.12): ATP + cysteine-riche protein 2 = ADP + phosphorylated vasodilator-stimulated phosphoprotein
   note: natural substrates
   ids: BRENDA BS378491
- cGMP-dependent protein kinase (EC 2.7.11.12); protein kinase C (EC 2.7.11.13): ATP + vasodilator-stimulated phosphoprotein = ADP + phosphorylated vasodilator-stimulated phosphoprotein
   note: natural substrates
   ids: BRENDA BS378605
- cGMP-dependent protein kinase (EC 2.7.11.12): ATP + vasodilator stimulated phosphoprotein = ADP + phosphorylated vasodilator stimulated phosphoprotein
   note: natural substrates
   ids: BRENDA BS386376
- polo kinase (EC 2.7.11.21): ATP + kinesin-like protein 2 = ADP + phosphorylated kinesin-like protein 2
   note: natural substrates
   ids: BRENDA BS378527
- polo kinase (EC 2.7.11.21): ATP + NudC = ADP + phosphorylated kinesin-like protein 2
   note: natural substrates
   ids: BRENDA BS378555
- cGMP-dependent protein kinase (EC 2.7.11.12): ATP + RhoA = ADP + phosphorylated RhoA
   note: natural substrates
   ids: BRENDA BS378579
- cGMP-dependent protein kinase (EC 2.7.11.12): ATP + myosin phosphatase = ADP + phosphorylated RhoA
   note: natural substrates
   ids: BRENDA BS378547
- G-protein-coupled receptor kinase (EC 2.7.11.16); polo kinase (EC 2.7.11.21); tau-protein kinase (EC 2.7.11.26): ATP + p53 = ADP + phosphorylated p53
   note: natural substrates
   ids: BRENDA BS378558
- cGMP-dependent protein kinase (EC 2.7.11.12): ATP + troponin T = ADP + phosphorylated troponin T
   note: natural substrates
   ids: BRENDA BS378594
- mitogen-activated protein kinase (EC 2.7.11.24); mitogen-activated protein kinase kinase kinase (EC 2.7.11.25): ATP + MEK = ADP + phosphorylated MEK
   note: natural substrates
   ids: BRENDA BS380513
- tau-protein kinase (EC 2.7.11.26): ATP + c-Myc = ADP + phosphorylated c-Myc
   note: natural substrates
   ids: BRENDA BS407128
- cAMP-dependent protein kinase (EC 2.7.11.11): ATP + Cav1.2 = ADP + phosphorylated Cav1.2
   note: natural substrates
   ids: BRENDA BS386268
- cGMP-dependent protein kinase (EC 2.7.11.12); beta-adrenergic-receptor kinase (EC 2.7.11.15): ATP + epidermal growth factor receptor = ADP + phosphorylated epidermal growth factor receptor
   note: natural substrates
   ids: BRENDA BS388038
- mitogen-activated protein kinase kinase kinase (EC 2.7.11.25): ATP + ERK5 = ADP + phosphorylated ERK5
   note: natural substrates
   ids: BRENDA BS380492
- cyclin-dependent kinase (EC 2.7.11.22): ATP + ErbB2 = ADP + phosphorylated ErbB2
   note: natural substrates
   ids: BRENDA BS380490
- mitogen-activated protein kinase kinase kinase (EC 2.7.11.25): ATP + ERK = ADP + phosphorylated ERK
   note: natural substrates
   ids: BRENDA BS380493
- mitogen-activated protein kinase kinase kinase (EC 2.7.11.25): ATP + MKK7 = ADP + phosphorylated MKK7
   note: natural substrates
   ids: BRENDA BS380517
- cyclin-dependent kinase (EC 2.7.11.22): ATP + NR1 receptor = ADP + phosphorylated NR1 receptor
   note: natural substrates
   ids: BRENDA BS380527
- cyclin-dependent kinase (EC 2.7.11.22): ATP + VGCC = ADP + phosphorylated NR1 receptor
   note: natural substrates
   ids: BRENDA BS380552
- cyclin-dependent kinase (EC 2.7.11.22): ATP + retinoblastoma protein = ADP + phosphorylated retinoblastoma protein
   note: natural substrates
   ids: BRENDA BS380535
- Ca2+/calmodulin-dependent protein kinase (EC 2.7.11.17); cyclin-dependent kinase (EC 2.7.11.22): ATP + STAT3 = ADP + phosphorylated STAT3
   note: natural substrates
   ids: BRENDA BS380545
- IkappaB kinase (EC 2.7.11.10); Ca2+/calmodulin-dependent protein kinase (EC 2.7.11.17): ATP + Bcl10 = ADP + phosphorylated Bcl10
   note: natural substrates
   ids: BRENDA BS386258
- Ca2+/calmodulin-dependent protein kinase (EC 2.7.11.17): ATP + CARMA1 = ADP + phosphorylated CARMA1
   note: natural substrates
   ids: BRENDA BS386265
- non-specific serine/threonine protein kinase (EC 2.7.11.1); protein kinase C (EC 2.7.11.13): ATP + histone H3 = ADP + phosphorylated histone H3
   note: natural substrates
   ids: BRENDA BS386290
- [RNA-polymerase]-subunit kinase (EC 2.7.11.23): ATP + RNA polymerase II C-terminal domain = ADP + phosphoylated RNA polymerase II C-terminal subunit
   note: natural substrates
   ids: BRENDA BS394777
- [RNA-polymerase]-subunit kinase (EC 2.7.11.23): ATP + RNA polymerase II C-terminal subunit = ADP + phosphoylated RNA polymerase II C-terminal subunit
   note: natural substrates
   ids: BRENDA BS394779
- cyclin-dependent kinase (EC 2.7.11.22): ATP + CDK1 = ADP + phosphorylated CDK1
   note: natural substrates
   ids: BRENDA BS410737
- protein kinase C (EC 2.7.11.13); beta-adrenergic-receptor kinase (EC 2.7.11.15): ATP + insulin receptor substrate 1 = ADP + phosphorylated insulin receptor substrate 1
   note: natural substrates, protein
   ids: BRENDA BS386295
- non-specific serine/threonine protein kinase (EC 2.7.11.1): ATP + AMP-activated protein kinase = ADP + phosphorylated AMP-activated protein kinase
   note: natural substrates
   ids: BRENDA BS421854
- serine/threonine protein kinase ST1565 (EC 2.7.11.B1): ATP + [forkhead-associated-domain-containing protein ST0829] = ADP + [forkhead-associated-domain-containing protein ST0829]phosphate
   note: natural substrates
   ids: BRENDA BR50883
- cyclin-dependent kinase (EC 2.7.11.22): ATP + cdc2 = ADP + phosphorylated cdc2
   note: natural substrates
   ids: BRENDA BS323374
- cyclin-dependent kinase (EC 2.7.11.22): ATP + cyclin-dependent kinase = ADP + phosphorylated cyclin-dependent kinase
   note: natural substrates
   ids: BRENDA BS353184
- non-specific serine/threonine protein kinase (EC 2.7.11.1); cGMP-dependent protein kinase (EC 2.7.11.12); protein kinase C (EC 2.7.11.13); Ca2+/calmodulin-dependent protein kinase (EC 2.7.11.17); polo kinase (EC 2.7.11.21); cyclin-dependent kinase (EC 2.7.11.22); mitogen-activated protein kinase kinase kinase (EC 2.7.11.25): ATP + histone H1 = ADP + phosphorylated histone H1
   note: natural substrates
   ids: BRENDA BS323340
- non-specific serine/threonine protein kinase (EC 2.7.11.1): ATP + protein kinase Czeta = ADP + phosphorylated protein kinase Czeta
   note: natural substrates
   ids: BRENDA BS323336
- non-specific serine/threonine protein kinase (EC 2.7.11.1): ATP + S6 protein of the 40s ribosomal subunit = ADP + phosphorylated S6 protein of the 40s ribosomal subunit
   note: natural substrates
   ids: BRENDA BS323345
- non-specific serine/threonine protein kinase (EC 2.7.11.1); cAMP-dependent protein kinase (EC 2.7.11.11): ATP + stathmin = ADP + phosphorylated stathmin
   note: natural substrates
   ids: BRENDA BS353163
- myosin-heavy-chain kinase (EC 2.7.11.7): ATP + myosin heavy chain kinase = ADP + myosin heavy chain kinase phosphate
   note: natural substrates
   ids: BRENDA BS357194
- myosin-heavy-chain kinase (EC 2.7.11.7): ATP + myosin I heavy chain = ADP + myosin I heavy chain phosphate
   note: natural substrates
   ids: BRENDA BS357174
- myosin-heavy-chain kinase (EC 2.7.11.7): ATP + myosin II heavy chain = ADP + myosin II heavy chain phosphate
   note: natural substrates
   ids: BRENDA BS357175
- rhodopsin kinase (EC 2.7.11.14): ATP + arrestin = ADP + phosphoarrestin
   note: natural substrates
   ids: BRENDA BS357159
- [hydroxymethylglutaryl-CoA reductase (NADPH)] kinase (EC 2.7.11.31): ATP + p38 = ADP + phospho-p38
   note: natural substrates
   ids: BRENDA BS394772
- polo kinase (EC 2.7.11.21): ATP + 20S proteasome = ADP + phosphorylated S20 proteasome
   note: natural substrates
   ids: BRENDA BS378437
- polo kinase (EC 2.7.11.21): ATP + 3F3/2 kinase = ADP + phosphorylated 3F3/2 kinase
   note: natural substrates
   ids: BRENDA BS378440
- polo kinase (EC 2.7.11.21): ATP + 85kDa microtubule-associated protein = ADP + phosphorylated 85kDa microtubule-associated protein
   note: natural substrates
   ids: BRENDA BS378447
- polo kinase (EC 2.7.11.21): ATP + abnormal spindle pole protein = ADP + phosphorylated abnormal spindle pole protein
   note: natural substrates
   ids: BRENDA BS378449
- cAMP-dependent protein kinase (EC 2.7.11.11): ATP + adenylate kinase 1 = ADP + phosphorylated adenylate kinase 1
   note: natural substrates
   ids: BRENDA BS378454
- cAMP-dependent protein kinase (EC 2.7.11.11): ATP + adenylate kinase 5 = ADP + phosphorylated adenylate kinase 5
   note: natural substrates
   ids: BRENDA BS378455
- non-specific serine/threonine protein kinase (EC 2.7.11.1): ATP + AfsR protein = ADP + AfsR phosphoprotein
   note: natural substrates
   ids: BRENDA BS378456
- non-specific serine/threonine protein kinase (EC 2.7.11.1); cGMP-dependent protein kinase (EC 2.7.11.12); protein kinase C (EC 2.7.11.13); Ca2+/calmodulin-dependent protein kinase (EC 2.7.11.17): ATP + Akt = ADP + phosphorylated Akt
   note: natural substrates
   ids: BRENDA BS378457
- beta-adrenergic-receptor kinase (EC 2.7.11.15): ATP + alpha2A-adrenergic receptor = ADP + phosphorylated alpha2A-adrenergic receptor
   note: natural substrates
   ids: BRENDA BS378459
- cAMP-dependent protein kinase (EC 2.7.11.11): ATP + autophagy-related protein kinase Atg1 = ADP + phosphorylated autophagy-related protein kinase Atg1
   note: natural substrates
   ids: BRENDA BS378461
- non-specific serine/threonine protein kinase (EC 2.7.11.1); protein kinase C (EC 2.7.11.13); tau-protein kinase (EC 2.7.11.26): ATP + beta-catenin = ADP + phosphorylated beta-catenin
   note: natural substrates
   ids: BRENDA BS378464
- cAMP-dependent protein kinase (EC 2.7.11.11): ATP + beta1-adrenergic receptor = ADP + phosphorylated beta1-adrenergic receptor
   note: natural substrates
   ids: BRENDA BS378467
- beta-adrenergic-receptor kinase (EC 2.7.11.15): ATP + beta2-adrenergic receptor = ADP + phosphorylated beta2-adrenergic receptor
   note: natural substrates
   ids: BRENDA BS378468
- cGMP-dependent protein kinase (EC 2.7.11.12): ATP + big potassium channel BKCa = ADP + phosphorylated big potassium channel BKCa
   note: natural substrates
   ids: BRENDA BS378469
- cAMP-dependent protein kinase (EC 2.7.11.11): ATP + BKCa channel ZERO = ADP + phosphorylated BKCa channel ZERO
   note: natural substrates
   ids: BRENDA BS378470
- [3-methyl-2-oxobutanoate dehydrogenase (acetyl-transferring)] kinase (EC 2.7.11.4): ATP + branched-chain alpha-keto acid decarboxylase/dehydrogenase = ADP + phosphorylated branched-chain alpha-keto acid decarboxylase/dehydrogenase
   note: natural substrates
   ids: BRENDA BS378471
- protein kinase C (EC 2.7.11.13): ATP + Btk = ADP + phosphorylated Btk
   note: natural substrates
   ids: BRENDA BS378472
- non-specific serine/threonine protein kinase (EC 2.7.11.1); mitogen-activated protein kinase (EC 2.7.11.24); mitogen-activated protein kinase kinase kinase (EC 2.7.11.25); tau-protein kinase (EC 2.7.11.26): ATP + c-Jun = ADP + phosphorylated c-Jun
   note: natural substrates
   ids: BRENDA BS378473
- non-specific serine/threonine protein kinase (EC 2.7.11.1): ATP + C/EBPalpha = ADP + phosphorylated C/EBPalpha
   note: natural substrates
   ids: BRENDA BS378474
- non-specific serine/threonine protein kinase (EC 2.7.11.1): ATP + C/EBPbeta = ADP + phosphorylated C/EBPbeta
   note: natural substrates
   ids: BRENDA BS378475
- phosphorylase kinase (EC 2.7.11.19): ATP + Ca2+-ATPase = ADP + phospho-Ca2+-ATPase
   note: natural substrates
   ids: BRENDA BS378476
- protein kinase C (EC 2.7.11.13): ATP + calcium-independent phospholipase A2 = ADP + phosphorylated calcium-independent phospholipase A2
   note: natural substrates
   ids: BRENDA BS378477
- G-protein-coupled receptor kinase (EC 2.7.11.16): ATP + central M2 muscarinic receptor = ADP + phosphorylated central M2 muscarinic receptor
   note: natural substrates
   ids: BRENDA BS378478
- cGMP-dependent protein kinase (EC 2.7.11.12): ATP + CFTR = ADP + phosphorylated CFTR
   note: natural substrates
   ids: BRENDA BS378479
- non-specific serine/threonine protein kinase (EC 2.7.11.1); polo kinase (EC 2.7.11.21): ATP + claspin = ADP + phosphorylated claspin
   note: natural substrates
   ids: BRENDA BS378481
- cAMP-dependent protein kinase (EC 2.7.11.11): ATP + claudin-3 = ADP + phosphorylated claudin-3
   note: natural substrates
   ids: BRENDA BS378482